Pathway figure: Ganglio‐series glycosphingolipid synthesis pathway
Paper: Glycan gene expression signatures in normal and malignant breast tissue; possible role in diagnosis and progression. Ivan O. Potapenko, et al. Mol Oncol. 2010 Apr;4(2):98-118. PMC5527897, F5
Possible Homo sapiens genes, matched automatically to the figure's text: ST8SIA1, UGCG, B3GALT4, ST3GAL1, B4GALNT1, ST6GALNAC6

Caption: Ganglio‐series glycosphingolipid synthesis pathway. (For symbol explanation, see ) Key genes involved in the pathway are indicated, and four have been denoted numerically to indicate that the sialyltransferases encoded by these genes catalyze several steps of the pathway (modified from ).
